Genomic profiling of Sézary Syndrome identifies alterations of key T-cell signaling and differentiation genes
Genomic profiling of Sézary Syndrome identifies alterations of key T-cell signaling and differentiation genes. Linghua Wang, et al. Nat Genet. 2015 Dec;47(12):1426-1434. PMC4829974, F3

a) The cell cycle checkpoint machinery. b) T-cell receptor (TCR) signaling pathway. The genes with inactivating mutations or copy number losses were colored in blue; the genes with activating mutations, copy number gains or significantly upregulated genes in comparison with control T cells were colored in red; genes with all other genetic alterations were colored in orange; genes without detectable alterations but are important components of the pathway are also included and shown in white rectangles; for each gene with somatic alterations, the percentage of cases altered was indicated; for significantly upregulated genes, the average fold changes are also shown.

Text mining of the figure suggests these Homo sapiens genes: ARID1A, HIC1, HOXA9, CDKN2A, CCND1, RPS6KA1, CCND3, RB1, CDK1, CDK4, CCNB1, CDK2, CCNE1, MYC, CDKN1A, CDC25C, ATR, CDC25A, CDC25B, TP53, ATM, CHEK1, CHEK2, CREBBP, ARID3A, EP300, F3, F5, GRB2, SOS1, ZAP70, LCK, PLCG1, LCP2, PTPN6, ITK, PTPN11, CARD11, BCL10, MALT1, ITPR1, ITPR3, RAC2, CDC42, PRKCQ, MAP3K19, IKBKB, MAPK8, ATF2, LAT, CD4, PTPRC, PDCD1, CTLA4, CD28, ICOS
